13-methyl-trans-tetra-dec-2-enoyl-ACP (cpd11539) in ModelSEED biochemistry

formula C26H47N2O8PRS, charge -1, mass 579.0

Formed in:
- 13-methyl-3-hydroxy-tetra-decanoyl-ACP <=> H2O + 13-methyl-trans-tetra-dec-2-enoyl-ACP (rxn05402, EC 4.2.1.0)
Consumed in:
- NADPH + H+ + 13-methyl-trans-tetra-dec-2-enoyl-ACP <=> NADP + 13-methyl-tetra-decanoyl-ACP (rxn05403, EC 1.3.1.0)
- NADH + H+ + 13-methyl-trans-tetra-dec-2-enoyl-ACP <=> NAD + 13-methyl-tetra-decanoyl-ACP (rxn05443, EC 1.3.1.0)